ACSS3 (Homo sapiens): relations recorded in Comparative Toxicogenomics Database

ACSS3 is affected by (-)-epigallocatechin 3-gallate [PMID 35701726]; 17beta-estradiol [PMID 31614463]; Arsenic [PMID 25304211]; N(alpha)-methyl-L-tryptophan [PMID 31054353]; aristolochic acid A [PMID 33212167]; arsenite(3-) [PMID 23974009]; benzo[a]pyrene [PMID 27901495]; bisphenol A [PMID 30903817, 32145629]; calcitriol [PMID 21592394]; copper(II) sulfate [PMID 19549813]; cosmetic [PMID 33325755]; coumestrol [PMID 19167446]; cyclosporin A [PMID 20106945, 25562108]; dicrotophos [PMID 28302478]; doxorubicin [PMID 29803840]; flame retardant [PMID 33325755]; lead(0) [PMID 28903495]; mercury dichloride [PMID 37172713]; methylmercury chloride [PMID 23179753, 27188386]; nickel atom [PMID 25583101]; paracetamol [PMID 21420995, 29067470, 29246445]; perfluorooctanoic acid [PMID 33325755]; phytoestrogen [PMID 33325755]; plasticiser [PMID 33325755]; potassium chromate [PMID 22714537].
ACSS3 is affected by quercetin [PMID 21632981]; silicon dioxide [PMID 25895662]; sodium arsenite [PMID 22714537]; testosterone [PMID 21592394]; urethane [PMID 28818685]; valproic acid [PMID 23179753, 27188386, 29154799].